Organism: Homo sapiens
Source: DisGeNet, disease

Members (28):
- ADIPOR1, ADIPOR2, AR, BMAL1, CACNA2D2, CCN2, CEBPA, CEBPB, CYP17A1, CYP19A1, DHFR, ESR1, ESR2, FSHB, LEP, LEPR, LHB, LIF, MAPK1, MAPK3, MTHFR, NR1I2, NR2F2, NR5A2, PAPPA, PRL, SMO, TP53

Category: Female infertility